Type: synthetic organic

Targets:
1. 5-HT1A receptor [HTR1A] (antagonist; pKi 7.8-8.1; human; PMID 9760039, 9550290)
2. 5-HT1B receptor [HTR1B] (antagonist, inverse agonist; pKi 7.1-8.5; human; PMID 8863519, 10513577, 11040052, 8957260)
3. 5-HT1D receptor [HTR1D] (antagonist, inverse agonist; pKi 7.3-8.2; human; PMID 8957260, 9303569, 8967979, 1652050)
4. 5-ht1e receptor [HTR1E] (antagonist; pKi 6.7-7.0; human; PMID 8863519, 1608964, 8380639, 14744596)
5. 5-HT1F receptor [HTR1F] (antagonist; pKi 6.2; human; PMID 8380639, 9225282)
6. 5-HT2A receptor [HTR2A] (antagonist; pKi 8.5; human; PMID 15322733)
7. 5-HT2B receptor [HTR2B] (antagonist; pKi 8.7-9.2; human; PMID 15322733, 9459568)
8. 5-HT2C receptor [HTR2C] (antagonist, inverse agonist; pKi 8.4; human; PMID 15322733)
9. 5-HT5A receptor [Htr5a] (antagonist; pKi 7.0; mouse; PMID 8450829, 11343685)
10. 5-HT5A receptor [Htr5a] (antagonist; pKi 7.5; rat; PMID 7682702)
11. 5-HT5A receptor [HTR5A] (antagonist; pKi 8.5-8.9; human; PMID 7988681, 11343685)
12. 5-HT6 receptor [HTR6] (antagonist; pKi 8.2-9.4; human; PMID 8522988, 9730917, 9284367)
13. 5-HT6 receptor [Htr6] (antagonist; pKi 7.5-9.4; rat; PMID 7680751, 9225298, 9798944, 9730917)
14. 5-HT7 receptor [HTR7] (antagonist; pKi 8.4-9.4; human; PMID 11414657, 9298538, 8226867, 9720804)
15. 5-HT7 receptor [Htr7] (antagonist; pKi 8.2; mouse; PMID 8394987)
16. 5-HT7 receptor [Htr7] (antagonist; pKi 9.0-9.4; rat; PMID 8394362)

Ligand: methiothepin